One subsystem of sintGEM, a genome-scale metabolic model of Sungouiella intermedia: 4 reactions and 2 genes.

1. acetyl-CoA C-acetyltransferase, EC 2.3.1.9
   2 acetyl-CoA ⇌ acetoacetyl-CoA + CoA  (cytoplasm)
   Genes: YPL028W [Seq_639]

2. hydroxymethylglutaryl CoA synthase, EC 2.3.3.10
   acetoacetyl-CoA + acetyl-CoA + H2O → 3-hydroxy-3-methylglutaryl-CoA + CoA + H+  (cytoplasm)
   Genes: YML126C [Seq_3494]

3. acetyl-CoA C-acetyltransferase, EC 2.3.1.9
   2 acetyl-CoA ⇌ acetoacetyl-CoA + CoA  (mitochondrion)
   Genes: YPL028W [Seq_639]

4. hydroxymethylglutaryl CoA synthase, EC 2.3.3.10
   acetoacetyl-CoA + acetyl-CoA + H2O → 3-hydroxy-3-methylglutaryl-CoA + CoA + H+  (mitochondrion)
   Genes: YML126C [Seq_3494]

Genes: YPL028W, YML126C

Subsystem: Synthesis and degradation of ketone bodies